Pathway figure: Insulin signaling pathway from PathVisio
Paper: Cellularity and Adipogenic Profile of the Abdominal Subcutaneous Adipose Tissue From Obese Adolescents: Association With Insulin Resistance and Hepatic Steatosis. Romy Kursawe, et al. Diabetes. 2010 Sep;59(9):2288-2296. PMC2927952, F3
Text mining of the figure suggests these Homo sapiens genes: INS, INSR, IRS1, PRKCZ, AKT1, PRKCI, SREBF1, PRKAA1, PRKAA2, PRKAG1, PCK2, FBP1, PFKP, FASN, ACACA, ACACB

Caption: Diagram of the insulin signaling pathway from PathVisio. Red colored boxes indicate significantly increased expression, whereas green colored boxes indicate a significantly decreased expression in the high versus low VAT/(VAT+SAT) group. Besides the gene boxes, the P value is given.
